MNXR132325: glucuronosyltransferase

Reaction: UDP + Bisphenol A glucuronide = UDP-alpha-D-glucuronate + bisphenol A
Not balanced or not checked.
Compounds:
- UDP (MNXM1102128; chebi:58223), C9H11N2O12P2, charge -3, SMILES O=C1C=CN([C@@H]2O[C@H](COP(=O)([O-])OP(=O)([O-])[O-])[C@@H](O)[C@H]2O)C(=O)N1
- Bisphenol A glucuronide (MNXM167336; sabiorkM:29392)
- UDP-alpha-D-glucuronate (MNXM1104890; chebi:58052), C15H19N2O18P2, charge -3, SMILES O=C1C=CN([C@@H]2O[C@H](COP(=O)([O-])OP(=O)([O-])O[C@H]3O[C@H](C(=O)[O-])[C@@H](O)[C@H](O)[C@H]3O)[C@@H](O)[C@H]2O)C(=O)N1
- bisphenol A (MNXM2643; chebi:33216), C15H16O2, charge 0, SMILES CC(C)(C1=CC=C(O)C=C1)C1=CC=C(O)C=C1
EC numbers: 2.4.1.17 (glucuronosyltransferase)

The same reaction in each source database:
- SABIO-RK 13777: UDPglucuronate + Bisphenol A = UDP + Bisphenol A glucuronide
